Enzyme: N-acetylglucosaminyl-diphospho-decaprenol L-rhamnosyltransferase
EC 2.4.1.289
Class: Transferases > Glycosyltransferases > Hexosyltransferases
Systematic name: dTDP-6-deoxy-beta-L-mannose:N-acetyl-alpha-D-glucosaminyl-diphospho-trans,octacis-decaprenol 3-alpha-L-rhamnosyltransferase
Also called: WbbL

## Reaction
* dTDP-6-deoxy-beta-L-mannose + N-acetyl-alpha-D-glucosaminyl-diphospho-trans,octacis-decaprenol = dTDP + alpha-L-rhamnopyranosyl-(1->3)-N-acetyl-alpha-D-glucosaminyl-diphospho-trans,octacis-decaprenol

## Reactions in KEGG
* dTDP-L-rhamnose + N-Acetyl-alpha-D-glucosaminyl-diphospho-trans,octacis-decaprenol <=> dTDP + alpha-L-Rhamnopyranosyl-(1->3)-N-acetyl-alpha-D-glucosaminyl-diphospho-trans,octacis-decaprenol (R10175)
* dTDP-L-rhamnose + GlcNAc-pyrophosphoryldecaprenol <=> dTDP + Rhamnosyl-N-acetyl-glucosaminyl-decaprenyl diphosphate (R12077)

## Substrates
* dTDP-6-deoxy-beta-L-mannose; N-acetyl-alpha-D-glucosaminyl-diphospho-trans,octacis-decaprenol

## Products
* dTDP; alpha-L-rhamnopyranosyl-(1->3)-N-acetyl-alpha-D-glucosaminyl-diphospho-trans,octacis-decaprenol

## Pathways
* Arabinogalactan biosynthesis - Mycobacterium (map00572)
* Metabolic pathways (map01100)

## Comment
* Requires Mn2+ or Mg2+. Isolated from Mycobacterium smegmatis [1] and Mycobacterium tuberculosis [2]. The enzyme catalyses the addition of a rhamnosyl unit to N-acetyl-alpha-D-glucosaminyl-diphospho-trans,octacis-decaprenol, completing the synthesis of the linkage unit that attaches the arabinogalactan moiety to the peptidoglycan moiety in Mycobacterial cell wall.

## Orthologs
* N-acetylglucosaminyl-diphospho-decaprenol L-rhamnosyltransferase (wbbL, K16870)

## History
* EC 2.4.1.289 created 2012

## References
* Mills JA et al. Inactivation of the mycobacterial rhamnosyltransferase, which is needed for the formation of the arabinogalactan-peptidoglycan linker, leads to irreversible loss of viability. J Biol Chem 279:43540-6 (2004) PMID:15294902
* Grzegorzewicz AE et al. Development of a microtitre plate-based assay for lipid-linked glycosyltransferase products using the mycobacterial cell wall rhamnosyltransferase WbbL. Microbiology 154:3724-30 (2008) PMID:19047740
